Organism: Mus musculus
Assembly: Heteropentamer

Components:
Chrna10 (UniProt B2RX82)
Chrna9 (UniProt G3X8Z7)

Ligands: acetylcholine (CHEBI:15355)
Evidence: biological system reconstruction evidence based on inference from background scientific knowledge used in manual assertion (ECO:0005547)
References: PMID 19126755, PMID 10353988, PMID 19481063, PMID 25460185, PMID 18077337

Complex: Neuronal nicotinic acetylcholine receptor complex, alpha9-alpha10
Complex Portal accession: CPX-223
Also called: neuronal nicotinic acetylcholine-gated receptor-channel complex; neuronal nicotinic acetylcholine-gated ion channel complex; neuronal nicotinic cholinergic receptor complex, alpha9-alpha10; neuronal acetylcholine receptor; alpha9-alpha10; ionotropic acetylcholine receptor complex; neuronal nicotinic acetylcholine-gated receptor complex; neuronal nicotinic acetylcholine-gated cation channel complex

A ligand-gated ion channel receptor complex that is sensitive to endogenous achetylcholine and exogenous antagonists such as alpha-bungarotoxin. Unlike classic nicotinic acetylcholine receptors, nicotine blocks acetylcholine-evoked currents in alpha9-alpha10 receptors giving these receptors a pharmacological profile unknown for any other nicotinic or muscarinic cholinergic receptor subtype. Ligand binding causes a conformational change of the receptor resulting in the formation of a pore that is permeable to Na+ and/or Ca2+ (inward) and K+ (outward) thereby depolarising the neuron. Upregulated by pro-inflammatory cytokines, for example TNF-alpha. Mediates fast, short-lived synaptic transmission of neurotransmitters and is more active than the alpha9 homopentamer (CPX-227). Mainly found in peripheral nervous system and non-neuronal cells, especially in the auditory system (mechanosensory hair, inner-ear tissue, the cochlea) but also in tonsils, immortalized B-cells, cultured T-cells and PBMCs, keratinocytes and in the pituitary gland. In the auditory system the subunits assemble to form the receptor that mediates synaptic transmission between efferent olivocochlear cholinergic fibers which descend from the brainstem and hair cells of the cochlea.

Properties: Pentamer with probable stoichiometry of 2:3 or 3:2. The alpha subunit always supplies the ‘plus’-side of the ligand binding interface and determines ligand affinity whilst any subunit can supply the ‘minus’-binding side which determines ligand selectivity. At least two ligand binding sides are present. Each subunit has four transmembrane domains and the transmembrane domains 2 line the channel influencing channel conductance and ion selectivity. Signal sequences guide cotranslational assembly in the ER membrane. Palmitoylation of cysteine residues during assembly influence cell-specific expression on the plasma membrane. N-linked, NH2-terminal glycosylation is required for insertion into the plasma membrane. Phosphorylation of the cytoplasmic loop regulates assembly, expression and function. MW ~290 kD for pentamer.

Gene Ontology: membrane depolarization (GO:0051899); nicotinic acetylcholine-gated receptor-channel complex (GO:0005892); acetylcholine-gated cation channel activity (GO:0022848); acetylcholine binding (GO:0042166); response to auditory stimulus (GO:0010996)